A KEGG ortholog group

## Functional classification
KEGG Orthology (KO) > Brite Hierarchies > Protein families: genetic information processing > Spliceosome
KEGG Orthology (KO) > Brite Hierarchies > Protein families: genetic information processing > Chromosome and associated proteins
Spliceosome > Other splicing related proteins > Spliceosome associated proteins (SAPs) > hnRNP proteins
Chromosome and associated proteins > Eukaryotic type > Histone modification proteins > HAT complexes > MSL complex

Name of this ortholog: male-specific lethal 1
KEGG ortholog K13163
Symbol: MSL1

## Genes in model organisms
Homo sapiens (human): MSL1
Mus musculus (house mouse): Msl1
Drosophila melanogaster (fruit fly): msl-1
Rattus norvegicus (rat): Msl1
Danio rerio (zebrafish): msl1a, msl1b

## References
Smith ER et al. A human protein complex homologous to the Drosophila MSL complex is responsible for the majority of histone H4 acetylation at lysine 16. Mol Cell Biol 25:9175-88 (2005) doi:10.1128/MCB.25.21.9175-9188.2005
